2 reactions in ModelSEED biochemistry, ordered through shared intermediates.

1. rxn01343 | ATP:Sedoheptulose 7-phosphate 1-phosphotransferase | ATP + Sedoheptulose7-phosphate <=> ADP + H+ + Sedoheptulose 1,7-bisphosphate | EC 2.7.1.11; dG'0 -2.1 +/- 0.8 kcal/mol (eQuilibrator)
2. rxn01334 | Sedoheptulose 1,7-bisphosphate D-glyceraldehyde-3-phosphate-lyase | Sedoheptulose 1,7-bisphosphate <=> Glycerone-phosphate + D-Erythrose4-phosphate | EC 4.1.2.-, 4.1.2.13; dG'0 4.1 +/- 0.7 kcal/mol (eQuilibrator)

Name of this MetaCyc pathway: sedoheptulose bisphosphate bypass
Classes: Generation of Precursor Metabolite and Energy